Neomycin, kanamycin and gentamicin biosynthesis in Corynebacterium striatum
Subsystem of iCstr1116FB23 (BioModels MODEL2304270004), a genome-scale metabolic model of Corynebacterium striatum. It holds 1 reaction and 2 genes.

1. Hexokinase (D-glucose:ATP), EC 2.7.1.1, 2.7.1.2
   ATP + D-Glucose => ADP + D-Glucose 6-phosphate + H+  (default)
   Genes: I6I73_11530 or I6I73_00500
   Rhea 17825, 17826; KEGG R00299; MetaNetX MNXR100612